Organism: Vibrio vulnificus (strain YJ016)

Sub-pathway: lipid IV(A) from (3R)-3-hydroxytetradecanoyl-[acyl-carrier-protein] and UDP-N-acetyl-alpha-D-glucosamine
Step 1 of 6: Acyl-[acyl-carrier-protein]--UDP-N-acetylglucosamine O-acyltransferase, gene lpxA (VV2545), UniProt Q7MIH1, EC 2.3.1.129
  a (3R)-hydroxyacyl-[ACP] + UDP-N-acetyl-alpha-D-glucosamine = a UDP-3-O-[(3R)-3-hydroxyacyl]-N-acetyl-alpha-D-glucosamine + holo-[ACP] [RHEA:67812]
  Location: Cytoplasm
  Function: Involved in the biosynthesis of lipid A, a phosphorylated glycolipid that anchors the lipopolysaccharide to the outer membrane of the cell.
  Evidence for the pathway: by sequence model
Step 2 of 6: UDP-3-O-acyl-N-acetylglucosamine deacetylase, gene lpxC (VV0619), UniProt Q7MNU6, EC 3.5.1.108
  a UDP-3-O-[(3R)-3-hydroxyacyl]-N-acetyl-alpha-D-glucosamine + H2O = a UDP-3-O-[(3R)-3-hydroxyacyl]-alpha-D-glucosamine + acetate [RHEA:67816]
  Cofactors: Zn(2+)
  Function: Catalyzes the hydrolysis of UDP-3-O-myristoyl-N-acetylglucosamine to form UDP-3-O-myristoylglucosamine and acetate, the committed step in lipid A biosynthesis.
  Evidence for the pathway: by sequence model
Step 4 of 6: UDP-2,3-diacylglucosamine hydrolase, gene lpxH (VV1360), UniProt Q7MLR7, EC 3.6.1.54
  UDP-2-N,3-O-bis[(3R)-3-hydroxytetradecanoyl]-alpha-D-glucosamine + H2O = 2-N,3-O-bis[(3R)-3-hydroxytetradecanoyl]-alpha-D-glucosaminyl 1-phosphate + UMP + 2 H(+) [RHEA:25213]
  Cofactors: Mn(2+)
  Location: Cell inner membrane; Peripheral membrane protein; Cytoplasmic side
  Function: Hydrolyzes the pyrophosphate bond of UDP-2,3-diacylglucosamine to yield 2,3-diacylglucosamine 1-phosphate (lipid X) and UMP by catalyzing the attack of water at the alpha-P atom. Involved in the biosynthesis of lipid A, a phosphorylated glycolipid that anchors the lipopolysaccharide to the outer membrane of the cell.
  Evidence for the pathway: by sequence model
Step 6 of 6: Tetraacyldisaccharide 4'-kinase, gene lpxK (VV2355), UniProt Q7MJ08, EC 2.7.1.130
  a lipid A disaccharide + ATP = a lipid IVA + ADP + H(+) [RHEA:67840]
  Evidence for the pathway: by sequence model

Pathway: lipid IV(A) biosynthesis (glycolipid biosynthesis) in Vibrio vulnificus (strain YJ016).
